Reaction: N-octadecanoylsphinganine + H2O = octadecanoate + sphinganine
Not balanced or not checked.
Compounds:
- N-octadecanoylsphinganine (MNXM1092862; biggM:dhcer_18)
- H2O (WATER; mnx:WATER), H2O, charge 0, SMILES [H]O[H]
- octadecanoate (MNXM236; chebi:25629), C18H35O2, charge -1, SMILES CCCCCCCCCCCCCCCCCC(=O)[O-]
- sphinganine (MNXM733692; chebi:57817), C18H40NO2, charge 1, SMILES CCCCCCCCCCCCCCC[C@@H](O)[C@@H]([NH3+])CO

The same reaction in each source database:
- BiGG: Octadecanoate (n-C18:0) + Sphinganine C18H40NO2 = H2O H2O + N-octadecanoylsphinganine

Names: Dihydroceramide deacylase (sphinganine/stearate forming)

Source identifiers: BiGG CERDA18_c
MetaNetX MNXR155212
